Caption: Schematic drawing of the different role for MyD88 in the loss of dopaminergic neurons in the ENS vs. CNS following subacute MPTP challenge. In the ENS, MPTP induces an immune response characterized by neutrophile and monocyte infiltration, and by a pro-inflammatory immunophenotype of resident macrophages. This immune response is accompanied by dopaminergic neuronal death. Depletion of MyD88 prevents macrophage infiltration and in fact promotes a shift to pro-repair immunophenotype in monocyte population of the ENS in response to MPTP. This favorably impacts the survival of the dopaminergic neurons in the myenteric plexus. In the brain of the same mice, however, dopaminergic neurons of the substantia nigra, along with striatal terminals, undergo degeneration/depletion when exposed to MPTP. These contrasting findings may relate to the type and intensity of the inflammatory responses provoked by MPTP in the two nervous systems. Another likely scenario relates to the BBB. Unlike in the ENS [], cell infiltration from the blood to the brain may not occur following a subacute MPTP challenge. Abbreviation: SN: substantia nigra.
Paper: The role of the MYD88-dependent pathway in MPTP-induced brain dopaminergic degeneration. Janelle Drouin-Ouellet, et al. J Neuroinflammation. 2011;8:137-137. PMC3203853, F5
Pathway figure: Schematic drawing of the different role for MyD88 in the loss of dopaminergic neurons in the ENS vs
